PAN2 (SGD:S000003062)
Organism: Saccharomyces cerevisiae S288C
Type: Gene Ontology causal activity model

Annotated activities:
- PAN2 acts in nuclear-transcribed mRNA poly(A) tail shortening [PMID 8550599]
- PAN2 acts in DNA damage tolerance [PMID 11953437]
- PAN2 has zinc ion binding [PMID 30358795]
Other statements:
- PAN2 (contributes to poly(A)-specific ribonuclease activity) [PMID 8550599]
- PAN2 (located in cytoplasm) [PMID 14562095]
- PAN2 (part of PAN complex) [PMID 8816488]
- nuclear-transcribed mRNA poly(A) tail shortening